Complex: MAD1L1 homodimer
Species: Homo sapiens
Database: CORUM
Functions: cell cycle checkpoint signaling; centrosome
Purification: two hybrid
Reference: PMID 9546394

Subunits (1):
- MAD1L1 (mitotic arrest deficient 1 like 1): Mitotic spindle assembly checkpoint protein MAD1; 2 copies
